Pathway figure: Antiproliferation of berberine is mediated by epigenetic modification of constitutive androstane receptor (CAR) metabolic pathway in hepatoma cells
Paper: Antiproliferation of berberine is mediated by epigenetic modification of constitutive androstane receptor (CAR) metabolic pathway in hepatoma cells. Lei Zhang, et al. Sci Rep. 2016;6:28116. PMC4911599, F5
Automatic matches of the figure's words to Homo sapiens gene names (unchecked): CASR, CXADR, PRKAR1A, SPG7, NR1I3, TRIM13, CXADRP1, CYP2B6, CYP3A4, WARS1

Caption: Berberine (BBR) is accessible to nuclear chromatin, alters DNA methylation states, suppresses expressions of constitutive androstane receptor (CAR) and its target genes cytochrome P450 2B6 (CYP2B6) and CYP3A4, arrests cell cycle and inhibits proliferation in hepatoma cells.
